Organism: Homo sapiens

Regulation collected from pathway and interaction resources:
1. Signalling regulators without a cited paper, each acts on [this gene product]: ATM [SPIKE]
2. Binding partners, no direction known: APC [SPIKE; PMID 20936779]; CD2BP2 [HINT, IntAct, SPIKE; PMID 17353931, 33961781, 35271311, 17145710]; EFTUD2 [HINT, IntAct, Lit-BM-17; PMID 16723661, 25849387, 30975767, 33961781, 35271311, 38658629, 38778104, 25263594]; MEGF10 [HPRD, SPIKE; PMID 12421765, 17145710]; PRPF6 [HINT, IntAct, Lit-BM-17; PMID 10788320, 16723661, 26912367, 30975767, 38658629, 38778104, 27173435]; PRPF8 [BioGRID, DIP, HINT, IntAct, Lit-BM-17, SPIKE; PMID 23704370, 31914407, 16723661, 17317632, 26912367, 28502770, 28781166, 29301961, 29360106, 29361316, 30315277, 30705154, 30728453, 30975767, 33007253, 33243851, 33509932, 34048711, 35188580, 35271311, 35705093, 36867703, 36974964, 37165190, 38467876, 38467877, 38658629, 38778104, 9774689, 17145710]; RNF113A [HINT, Lit-BM-17; PMID 29361316, 22365833]; SART1 [HINT, Lit-BM-17; PMID 16723661, 30975767, 38778104]; [this gene product] [HINT, Lit-BM-17; PMID 16723661, 25849387, 28586220, 22365833]; SNRNP40 [HINT, IntAct, Lit-BM-17, SPIKE; PMID 16723661, 17353931, 33961781, 35271311, 9774689, 26186194, 17145710]; SNRPB [HINT, IntAct, SPIKE; PMID 17353931, 28781166, 33961781, 35271311, 17145710]; TOP1 [HINT, SPIKE; PMID 15848144, 35271311, 17145710]; VHL [HINT, SPIKE; PMID 17353931, 35205757, 17145710]; WBP4 [HINT, IntAct; PMID 28781166, 28838205, 30315277, 35188580, 35241646, 38658629, 38778104]; YWHAB [HINT, HPRD, SPIKE; PMID 15324660, 17353931, 17145710]; YWHAG [DOMINO, HINT, HPRD, SPIKE; PMID 15324660, 17353931, 17145710]

Intercellular roles and location: intracellular

Target: SNRNP200
Identifier: O75643
Protein name: U5 small nuclear ribonucleoprotein 200 kDa helicase